Ncor1: innate immunity interactions
Curated in InnateDB. Organism: Mus musculus.

- Ncor1 and Hdac3 physically associate with Zbtb7c (physical association). anti bait coimmunoprecipitation, fibroblast, embryonic fibroblast cell line, PMID 22253232